Pathway figure: Schematic depicting hyperglycemia-induced PKCB2 activation effects upon Cav-3–modulated Akt/eNOS signaling pathway
Paper: Hyperglycemia-Induced Protein Kinase C β2 Activation Induces Diastolic Cardiac Dysfunction in Diabetic Rats by Impairing Caveolin-3 Expression and Akt/eNOS Signaling. Shaoqing Lei, et al. Diabetes. 2013 Jul;62(7):2318-2328. PMC3712061, F7
Automatic matches of the figure's words to Homo sapiens gene names (unchecked): AKT3, PRKCB, NOS3, AKT1, AKT2, CAV3

Caption: Schematic depicting hyperglycemia-induced PKCβ2 activation effects upon Cav-3–modulated Akt/eNOS signaling pathway. Cardiomyocyte caveolae are required for hyperglycemia-induced PKCβ2 activation (translocation from cytosol to caveolae membrane). Excessive PKCβ2 activation decreased Cav-3 expression, impairing the Akt/eNOS signaling pathway. Solid arrows depict stimulation, while transverse “T” shape indicates inhibition. PI3K, phosphatidylinositol 3-kinase.
